Pathway: isopentenyl diphosphate biosynthesis via DXP pathway
Organism: Nitratidesulfovibrio vulgaris (strain DSM 19637 / Miyazaki F) (Desulfovibrio vulgaris)

Class: Isoprenoid biosynthesis

Sub-pathway: isopentenyl diphosphate from 1-deoxy-D-xylulose 5-phosphate
Step 6 of 6: 4-hydroxy-3-methylbut-2-enyl diphosphate reductase, gene ispH (DvMF_2020), UniProt B8DMK7, EC 1.17.7.4
  isopentenyl diphosphate + 2 oxidized [2Fe-2S]-[ferredoxin] + H2O = (2E)-4-hydroxy-3-methylbut-2-enyl diphosphate + 2 reduced [2Fe-2S]-[ferredoxin] + 2 H(+) [RHEA:24488]
  dimethylallyl diphosphate + 2 oxidized [2Fe-2S]-[ferredoxin] + H2O = (2E)-4-hydroxy-3-methylbut-2-enyl diphosphate + 2 reduced [2Fe-2S]-[ferredoxin] + 2 H(+) [RHEA:24825]
  Cofactors: [4Fe-4S] cluster
  Evidence for the pathway: by sequence model
